BioModels MODEL1004010002: Kuwahara2010_Fimbriation_Switch_42C

Publication: PMID 20361050

This the detailed model for 42°C from the article:
Temperature Control of Fimbriation Circuit Switch in Uropathogenic Escherichia coli : Quantitative Analysis via Automated Model Abstraction.
Hiroyuki Kuwahara, Chris J. Myers and Michael S. Samoilov PLoS Comput Biol. 2010 6(3): e1000723. doi: 10.1371/journal.pcbi.1000723 ,
Abstract:
Uropathogenic Escherichia coli (UPEC) represent the predominant cause of urinary tract infections (UTIs). A key UPEC molecular virulence mechanism is type 1 fimbriae, whose expression is controlled by the orientation of an invertible chromosomal DNA element—the fim switch. Temperature has been shown to act as a major regulator of fim switching behavior and is overall an important indicator as well as functional feature of many urologic diseases, including UPEC host-pathogen interaction dynamics. Given this panoptic physiological role of temperature during UTI progression and notable empirical challenges to its direct in vivo studies, in silico modeling of corresponding biochemical and biophysical mechanisms essential to UPEC pathogenicity may significantly aid our understanding of the underlying disease processes. However, rigorous computational analysis of biological systems, such as fim switch temperature control circuit, has hereto presented a notoriously demanding problem due to both the substantial complexity of the gene regulatory networks involved as well as their often characteristically discrete and stochastic dynamics. To address these issues, we have developed an approach that enables automated multiscale abstraction of biological system descriptions based on reaction kinetics. Implemented as a computational tool, this method has allowed us to efficiently analyze the modular organization and behavior of the E. coli fimbriation switch circuit at different temperature settings, thus facilitating new insights into this mode of UPEC molecular virulence regulation. In particular, our results suggest that, with respect to its role in shutting down fimbriae expression, the primary function of FimB recombinase may be to effect a controlled down-regulation (rather than increase) of the ON-to-OFF fim switching rate via temperature-dependent suppression of competing dynamics mediated by recombinase FimE. Our computational analysis further implies that this down-regulation mechanism could be particularly significant inside the host environment, thus potentially contributing further understanding toward the development of novel therapeutic approaches to UPEC-caused UTIs.
This model is parametrized for 42°C. Some parameters and initial conditions are temperature dependent and have to be changed to simulate other conditions as listed in table 4 (doi: 10.1371/journal.pcbi.1000723.t004 ), table 5(doi: 10.1371/journal.pcbi.1000723.t005 ) and 6(doi: 10.1371/journal.pcbi.1000723.t006 ) and supplement S1 (doi: 10.1371/journal.pcbi.1000723.s001 ) of the publication.


Species
- FimE: initial 13
- FimB: initial 127
- Lrp: initial 20
- IHF: initial 10
- HNS: initial 20000
- RNAP: initial 30
- switch: initial 0
- PfimE: initial 1
- PfimB: initial 1
- s4: initial 0
- PfimB_RNAP: initial 0
- PfimE_HNS: initial 0
- Prom: initial 1
- s6: initial 0
- s25: initial 0
- s22: initial 0
- s21: initial 0
- s23: initial 0
- s19: initial 0
- s8: initial 0
- PfimE_RNAP: initial 0
- PfimB_HNS: initial 0
- s17: initial 0
- s20: initial 0
- s7: initial 0
- s5: initial 0
- s2: initial 0
- s26: initial 0
- s3: initial 0
- s18: initial 0
- s24: initial 0

Reactions
1. r19: FimE + 2 Lrp + Prom <=> s19
   rate = kf_r19 * Lrp^2 * Prom * FimE - kr_r19 * s19
2. r8: IHF + 3 Lrp + Prom + FimB <=> s8
   rate = kf_r8 * FimB * Lrp^3 * IHF * Prom - kr_r8 * s8
3. prod6: s6 => switch + s6
   rate = k_prod6 * s6
4. r22: 3 Lrp + Prom + FimB <=> s22
   rate = kf_r22 * Lrp^3 * Prom * FimB - kr_r22 * s22
5. prod5: s5 => s5 + switch
   rate = k_prod5 * s5
6. r26: IHF + 3 Lrp + Prom <=> s26
   rate = kf_r26 * Lrp^3 * IHF * Prom - kr_r26 * s26
7. r17: FimE + Prom <=> s17
   rate = kf_r17 * FimE * Prom - kr_r17 * s17
8. r2: IHF + Prom <=> s2
   rate = kf_r2 * IHF * Prom - kr_r2 * s2
9. r4: IHF + Prom + FimB <=> s4
   rate = kf_r4 * IHF * FimB * Prom - kr_r4 * s4
10. r7: 2 Lrp + IHF + Prom + FimB <=> s7
   rate = kf_r7 * Prom * IHF * Lrp^2 * FimB - kr_r7 * s7
11. r23: 2 Lrp + Prom <=> s23
   rate = kf_r23 * Lrp^2 * Prom - kr_r23 * s23
12. prod4: s4 => s4 + switch
   rate = k_prod4 * s4
13. r24: 3 Lrp + Prom <=> s24
   rate = kf_r24 * Lrp^3 * Prom - kr_r24 * s24
14. r3: FimE + IHF + Prom <=> s3
   rate = kf_r3 * FimE * IHF * Prom - kr_r3 * s3
15. r25: IHF + 2 Lrp + Prom <=> s25
   rate = kf_r25 * Lrp^2 * Prom * IHF - kr_r25 * s25
16. r18: Prom + FimB <=> s18
   rate = kf_r18 * FimB * Prom - kr_r18 * s18
17. prod3: s3 => switch + s3
   rate = k_prod3 * s3
18. prod8: s8 => s8 + switch
   rate = k_prod8 * s8
19. r5: FimE + 2 Lrp + IHF + Prom <=> s5
   rate = kf_r5 * IHF * FimE * Lrp^2 * Prom - kr_r5 * s5
20. prod7: s7 => s7 + switch
   rate = k_prod7 * s7
21. r21: 2 Lrp + Prom + FimB <=> s21
   rate = kf_r21 * Lrp^2 * FimB * Prom - kr_r21 * s21
22. r20: FimE + 3 Lrp + Prom <=> s20
   rate = kf_r20 * FimE * Lrp^3 * Prom - kr_r20 * s20
23. r6: FimE + 3 Lrp + IHF + Prom <=> s6
   rate = kf_r6 * IHF * FimE * Prom * Lrp^3 - kr_r6 * s6
24. Deg_FimB: FimB => (nothing)
   rate = k_Deg_FimB * FimB
25. r_PfimB_HNS: PfimB + HNS <=> PfimB_HNS
   rate = kf_r_PfimB_HNS * PfimB * HNS - kr_r_PfimB_HNS * PfimB_HNS
26. Prod_FimB: PfimB_RNAP => FimB + PfimB_RNAP
   rate = k_Prod_FimB * PfimB_RNAP
27. r_PfimE_HNS: PfimE + HNS <=> PfimE_HNS
   rate = kf_r_PfimE_HNS * PfimE * HNS - kr_r_PfimE_HNS * PfimE_HNS
28. r_PfimE_RNAP: RNAP + PfimE <=> PfimE_RNAP
   rate = kf_r_PfimE_RNAP * PfimE * RNAP - kr_r_PfimE_RNAP * PfimE_RNAP
29. Deg_FimE: FimE => (nothing)
   rate = k_Deg_FimE * FimE
30. r_PfimB_RNAP: RNAP + PfimB <=> PfimB_RNAP
   rate = kf_r_PfimB_RNAP * PfimB * RNAP - kr_r_PfimB_RNAP * PfimB_RNAP
31. Prod_FimE: PfimE_RNAP => FimE + PfimE_RNAP
   rate = k_Prod_FimE * PfimE_RNAP

Parameters
PfimE_total = 1; kf_r_PfimE_RNAP = 0.333333; kr_r_PfimE_RNAP = 10; kf_r_PfimE_HNS = 0.0147059; kr_r_PfimE_HNS = 10; k_Prod_FimE = 0.666667; k_Deg_FimE = 0.001625; PfimB_total = 1; k_Prod_FimB = 0.666667; kf_r_PfimB_RNAP = 0.333333; kr_r_PfimB_RNAP = 10; kf_r_PfimB_HNS = 0.000588235
kr_r_PfimB_HNS = 10; k_Deg_FimB = 0.001625; Prom_total = 1; k_prod3 = 6.53e-08; k_prod4 = 6.5e-07; k_prod5 = 0.0003; k_prod6 = 8e-05; k_prod7 = 3.7e-06; k_prod8 = 7.5e-07; kf_r2 = 1.01547; kf_r3 = 0.00860736; kf_r4 = 0.00860736
kf_r5 = 0.000365224; kf_r6 = 0.000121409; kf_r7 = 0.000365224; kf_r8 = 0.000121409; kf_r17 = 0.00847626; kf_r18 = 0.00847626; kf_r19 = 0.000359662; kf_r20 = 0.00011956; kf_r21 = 0.000359662; kf_r22 = 0.00011956; kf_r23 = 0.0424317; kf_r24 = 0.0141053
kf_r25 = 0.0430879; kf_r26 = 0.0143234; kr_r2 = 1; kr_r3 = 1; kr_r4 = 1; kr_r5 = 1; kr_r6 = 1; kr_r7 = 1; kr_r8 = 1; kr_r17 = 1; kr_r18 = 1; kr_r19 = 1
kr_r20 = 1; kr_r21 = 1; kr_r22 = 1; kr_r23 = 1; kr_r24 = 1; kr_r25 = 1; kr_r26 = 1